Pathway figure: Model of the ET-1 signaling pathway in the renal vasculature
Paper: Endothelin Receptors and Their Antagonists. Janet J. Maguire, et al. Semin Nephrol. 2015 Mar;35(2):125-136. PMC4437774, F1
Automatic matches of the figure's words to Homo sapiens gene names (unchecked): ECE1, EDNRB, EDN1

Caption: Model of the ET-1 signaling pathway in the renal vasculature. The primary source of ET-1 production is the vascular endothelium, although it also is produced by other cell types in the kidney including epithelial cells. ET-1 is synthesized within the secretory vesicles of the constitutive pathway. Pro–ET-1 is processed to big ET-1 by the action of a furin convertase. Big ET-1 then is transformed to the mature, biologically active peptide ET-1, mainly through the action of ECE-1, although a second related enzyme, ECE-2, also may play a role, particularly under acidic pathophysiological conditions. ET-1 also is released from Weibel-Palade bodies of the regulated pathway in response to external stimuli. ET-1 released abluminally causes the underlying smooth muscle to contract, mainly via ETA. The ligand-receptor complex then undergoes internalization to the endosome before recycling of the receptor to the cell surface. Some smooth muscle cells from specific vascular beds express a low density of ETB, but ETA antagonists are able to fully reverse an established ET-1 constrictor response, implying a minimal contribution. Binding to endothelial ETB elicits an opposing vasodilatation via the release of relaxing factors as well as removal of ET-1 from the circulation by internalization to the lysosome and degradation.
